EZN 2968
organism not stated, Comparative Toxicogenomics Database, MeSH C533794

EZN 2968 results in decreased activity of protein:
- HIF1A (PMID 21574568)
